Summary of NOP receptor signaling
Nociceptin/Orphanin FQ Receptor Structure, Signaling, Ligands, Functions, and Interactions with Opioid Systems. Lawrence Toll, et al. Pharmacol Rev. 2016 Apr;68(2):419-457. PMC4813427, F6

Summary of NOP receptor signaling. Figure cartoons the basic NOP receptor signal transduction and trafficking pathways highlighted in this review, and those that have generally been shown by multiple studies. Figure shows NOP receptor canonical coupling to inhibition of calcium channels, and activation of inward rectifying potassium channels. Figure also highlights recent work showing NOP receptor activation of MAPKs, and desensitization pathways via GRK3 and GRK2, and recent data showing that NOP receptors can both positivity and negatively influence cytokine/inflammatory pathway signaling. Furthermore, the cartoon depicts recent papers showing that NOP receptor activation and arrestin signaling can initiate downstream signaling to JNK and ROCK pathways. Arrows refer to activation steps; T lines refer to blockade or inhibition of function.

Candidate Homo sapiens genes, from OCR of the figure and alias matching: GRK2, GRK3, ARR3
